EC 4.1.3.16: 4-hydroxy-2-oxoglutarate aldolase

Other names: 2-keto-4-hydroxyglutarate aldolase; 2-oxo-4-hydroxyglutarate aldolase; 4-hydroxy-2-oxoglutarate glyoxylate-lyase; KHGA; KHG-aldolase
Class: Lyases (EC 4.-.-.-) > Carbon-carbon lyases (EC 4.1.-.-) > Oxo-acid-lyases (EC 4.1.3.-)
Reaction catalysed:
- (4R)-4-hydroxy-2-oxoglutarate = glyoxylate + pyruvate
- (4S)-4-hydroxy-2-oxoglutarate = glyoxylate + pyruvate
Rhea reactions: (4R)-4-hydroxy-2-oxoglutarate = glyoxylate + pyruvate (RHEA:30687); (4S)-4-hydroxy-2-oxoglutarate = glyoxylate + pyruvate (RHEA:35639)
Comments:
- The enzymes from rat liver and bovine liver act on both enantiomers of 4-hydroxy-2-oxoglutarate.
- Formerly EC 4.1.2.1 and EC 4.1.2.31.
Cofactors recorded on its proteins: Mg(2+) (1)

Swiss-Prot proteins (9 in 9 organisms):
- Aspergillus nidulans (strain FGSC A4 / ATCC 38163 / CBS 112.46 / NRRL 194 / M139) (Emericella nidulans): AN1503 (Q5BD77)
- Bos taurus (Bovine): HOGA1 (Q0P5I5)
- Coccidioides immitis (strain RS) (Valley fever fungus): CIMG_00151 (P0CL20)
- Danio rerio (Zebrafish) (Brachydanio rerio): zgc:77082 (Q6NY77)
- Homo sapiens (Human): HOGA1 (Q86XE5)
- Mus musculus (Mouse): Hoga1 (Q9DCU9)
- Pseudomonas straminea (Phytopseudomonas straminea): proA (Q9AQI0)
- Xenopus laevis (African clawed frog): hoga1 (Q5XGL6)
- Xenopus tropicalis (Western clawed frog) (Silurana tropicalis): hoga1 (Q5M8W9)
